Sema4c (MGI:MGI:109252)
GO-CAM causal activity model. Organism: Mus musculus.

Annotated activities:
- Sema4c has protein binding; input Dlg4 [physical interaction: PMID 15978582]